4-Amino-5-phosphomethyl-2-methylpyrimidine (cpd02775) in ModelSEED biochemistry

formula C6H8N3O4P, charge -2, mass 218.0; SMILES Cc1ncc(COP(=O)([O-])[O-])c(N)n1; InChIKey PKYFHKIYHBRTPI-UHFFFAOYSA-L

Synonyms: (4-amino-2-methylpyrimidin-5-yl)methyl phosphate; 4-Amino-2-methyl-5-phosphomethylpyrimidine; 4-amino-2-methyl-5-(phosphooxymethyl)pyrimidine; 4-amino-2-methyl-5-phosphomethylpyrimidine; 4-amino-2-methyl-5-phosphonatooxymethylpyrimidine; 4-amino-2-methyl-5-phosphonatooxymethylpyrimidine dianion; 4-amino-5-hydroxymethyl-2-methylpyrimidine-P; 4-amino-5-hydroxymethyl-2-methylpyrimidine-phosphate

KEGG C04556; MetaCyc AMINO-HYDROXYMETHYL-METHYL-PYR-P; ChEBI 58354; BiGG 4ampm

Formed in:
- ATP + Toxopyrimidine <=> ADP + H+ + 4-Amino-5-phosphomethyl-2-methylpyrimidine (rxn02484, EC 2.7.1.49)
- ADP + 4-Amino-2-methyl-5-diphosphomethylpyrimidine => ATP + 4-Amino-5-phosphomethyl-2-methylpyrimidine (rxn03108, EC 2.7.4.7)
- H2O + 4-Amino-2-methyl-5-diphosphomethylpyrimidine => Phosphate + H+ + 4-Amino-5-phosphomethyl-2-methylpyrimidine (rxn07971)
- H2O + NAD + AIR => NADH + 2 Formate + 4 H+ + 4-Amino-5-phosphomethyl-2-methylpyrimidine (rxn08131)
- H2O + AIR => 2 Formate + 5 H+ + 4-Amino-5-phosphomethyl-2-methylpyrimidine (rxn10095)
- GTP + Toxopyrimidine <=> GDP + H+ + 4-Amino-5-phosphomethyl-2-methylpyrimidine (rxn10620)
- UTP + Toxopyrimidine <=> UDP + H+ + 4-Amino-5-phosphomethyl-2-methylpyrimidine (rxn10622)
- CTP + Toxopyrimidine <=> H+ + CDP + 4-Amino-5-phosphomethyl-2-methylpyrimidine (rxn10625)
- S-Adenosyl-L-methionine + AIR => Formate + L-Methionine + 2 H+ + CO + 4-Amino-5-phosphomethyl-2-methylpyrimidine + 5'-Deoxyadenosine (rxn20643, EC 4.1.99.17)
- Pyridoxal phosphate + Protein-Histidines <=> 4-Amino-5-phosphomethyl-2-methylpyrimidine + THI5 (rxn44064)
- 4 H2O + 2 Fe+3 + N(6)-(pyridoxal phosphate)-L-lysyl-[4-amino-5-hydroxymethyl-2-methylpyrimidine phosphate synthase] + L-histidyl-[4-amino-5-hydroxymethyl-2-methylpyrimidine phosphate synthase] <=> 2 H+ + 3-Oxopropanoate + 4-Amino-5-phosphomethyl-2-methylpyrimidine + 2 Fe+2 + L-lysyl-[4-amino-5-hydroxymethyl-2-methylpyrimidine phosphate synthase] + (2S)-2-amino-5-hydroxy-4-oxopentanoyl-[4-amino-5-hydroxymethyl-2-methylpyrimidine phosphate synthase] (rxn55939)
- 4 H2O + 2 Fe+3 + Protein-Histidines + N(6)-(pyridoxal phosphate)-L-lysine residue <=> 3 H+ + 3-Oxopropanoate + 4-Amino-5-phosphomethyl-2-methylpyrimidine + 2 Fe+2 + BCCP-monomers + (2S)-2-amino-5-hydroxy-4-oxopentanoate residue (rxn60435)
Consumed in:
- 4-Amino-5-phosphomethyl-2-methylpyrimidine => Pyridoxal phosphate + L-Histidine (rxn40428)